Candidate Homo sapiens genes, from OCR of the figure and alias matching: SMO, GLI1, SHH, PTCH1, STAT3, CXCL9, CXCL10

Caption: The Hh pathway's role in immune microenvironment. Tumor cells secrete SHH, which acts on TAMs, activating the SHH-Gli1-STAT3 signaling cascade and upregulating PD-L1 expression on TAMs. This process impairs CD8⁺ T cell function. Additionally, TAMs inhibit CD8⁺ T cell infiltration into the TME by suppressing the production of chemokines CXCL9 and CXCL10, thereby facilitating tumor immune escape and promoting progression
Paper: The Role of Hedgehog Signaling in Non-small Cell Lung Cancer: Targeting Tumor Invasion, Therapy Resistance and Novel Therapeutic Strategies. Yu Kang, et al. Int J Biol Sci. 2026;22(2). PMC12781077, F5
Pathway figure: Hh pathway's role in immune microenvironment
